Reaction: UDP (MNXM1102128) + lactose (MNXM1104432) + H(+) (MNXM1) = UDP-alpha-D-galactose (MNXM1104754) + D-glucose (MNXM1364061)
Mass and charge balanced.
Compounds:
- UDP (MNXM1102128; chebi:58223), C9H11N2O12P2, charge -3, SMILES O=C1C=CN([C@@H]2O[C@H](COP(=O)([O-])OP(=O)([O-])[O-])[C@@H](O)[C@H]2O)C(=O)N1
- lactose (MNXM1104432; chebi:17716), C12H22O11, charge 0, SMILES OC[C@H]1O[C@@H](O[C@H]2[C@H](O)[C@@H](O)C(O)O[C@@H]2CO)[C@H](O)[C@@H](O)[C@H]1O
- H(+) (MNXM1; mnx:PROTON), H, charge 1, SMILES [H+]
- UDP-alpha-D-galactose (MNXM1104754; chebi:66914), C15H22N2O17P2, charge -2, SMILES O=C1C=CN([C@@H]2O[C@H](COP(=O)([O-])OP(=O)([O-])O[C@H]3O[C@H](CO)[C@H](O)[C@H](O)[C@H]3O)[C@@H](O)[C@H]2O)C(=O)N1
- D-glucose (MNXM1364061; chebi:4167), C6H12O6, charge 0, SMILES OC[C@H]1OC(O)[C@H](O)[C@@H](O)[C@@H]1O

The same reaction in each source database:
- BiGG: H+ + Lactose C12H22O11 + UDP C9H11N2O12P2 = UDPgalactose + D-Glucose
- KEGG: UDP-alpha-D-galactose + D-Glucose <=> UDP + Lactose
- MetaCyc: UDP-alpha-D-galactose + D-glucopyranose => lactose + UDP + H+
- Rhea: D-glucose + UDP-alpha-D-galactose = lactose + UDP + H(+)

Names: UDPgalactose:D-glucose 4-beta-D-galactosyltransferase, Golgi apparatus; UDP-alpha-D-galactose:D-glucose 4-beta-D-galactosyltransferase; lactose synthase
EC numbers: 2.4.1.22 (lactose synthase)
Source identifiers: BiGG UGALGTg, KEGG R00503, MetaCyc LACTOSE-SYNTHASE-RXN, Rhea 12404
MetaNetX MNXR189896
